# Rho guanine nucleotide exchange factor 6
KEGG ortholog K05729
Symbol: ARHGEF6, PIXA

Pathways:
* Integrin signaling (map04518)
* Regulation of actin cytoskeleton (map04810)
* Pancreatic cancer (map05212)

Functional classification:
* KEGG Orthology (KO) > Brite Hierarchies > Protein families: genetic information processing > Membrane trafficking
* Membrane trafficking > Others > Rho GTPase associated proteins > Rho guanine nucleotide exchange factors (GEFs)

Genes in model organisms:
* Homo sapiens (human): ARHGEF6
* Mus musculus (house mouse): Arhgef6
* Rattus norvegicus (rat): Arhgef6
* Danio rerio (zebrafish): arhgef6

Cross-references:
* GO: 0005085

References:
* Lower KM and Gecz J. Characterization of ARHGEF6, a guanine nucleotide exchange factor for Rho GTPases and a candidate gene for X-linked mental retardation: mutation screening in Borjeson-Forssman-Lehmann syndrome and MRX27. Am J Med Genet 100:43-8 (2001) doi:10.1002/ajmg.1189
